Caption: (1) Genomic actions of ER activation. Notable changes in gene expression, like modulators of the NO system, have been shown to be upregulated with chronic ERβ stimulation and involved in cardioprotection. (2) Activation of both PI3K/Akt and NO signaling result in cardioprotection and enhanced cell survival. The chronic activation of ERβ by DPN treatment leads to cardioprotection and significant increased S-nitrosylated proteins, including mitochondrial F1F0-ATPase (F1F0), aconitase (Ac), cytochrome c oxidase (Cyto c Ox), heat shock proteins (HSP27/60/70), creatine kinase (CK), and malate dehydrogenase (MD). (3) A G-protein coupled estrogen receptor, GPR30 or GPER, has been recently demonstrated to result in cardioprotection through a PI3K/Akt pathway. Whether through chronic or acute activation, stimulation of estrogen receptors has been shown to result in a cardioprotective phenotype.
Paper: Estrogen Receptor Activation and Cardioprotection in Ischemia Reperfusion Injury. Anne M. Deschamps, et al. Trends Cardiovasc Med. ;20(3):73-78. PMC3011947, F1
Pathway figure: Estrogen Receptor Activation and Cardioprotection in Ischemia Reperfusion Injury
